Organism: Salmonella typhimurium (strain LT2 / SGSC1412 / ATCC 700720)

Member: Phosphomethylpyrimidine synthase, gene thiC (STM4164), UniProt Q9L9I7, EC 4.1.99.17
  5-amino-1-(5-phospho-beta-D-ribosyl)imidazole + S-adenosyl-L-methionine = 4-amino-2-methyl-5-(phosphooxymethyl)pyrimidine + CO + 5'-deoxyadenosine + formate + L-methionine + 3 H(+) [RHEA:24840] PMID:18686975
  Cofactors: [4Fe-4S] cluster
Member: Thiazole synthase, gene thiG (STM4160), UniProt Q9L9J1, EC 2.8.1.10
  [ThiS sulfur-carrier protein]-C-terminal-Gly-aminoethanethioate + 2-iminoacetate + 1-deoxy-D-xylulose 5-phosphate = [ThiS sulfur-carrier protein]-C-terminal Gly-Gly + 2-[(2R,5Z)-2-carboxy-4-methylthiazol-5(2H)-ylidene]ethyl phosphate + 2 H2O + H(+) [RHEA:26297]
  Location: Cytoplasm
  Evidence for the pathway: by sequence model
Member: 2-iminoacetate synthase, gene thiH (STM4159), UniProt Q9S498, EC 4.1.99.19
  L-tyrosine + S-adenosyl-L-methionine + NADPH = 2-iminoacetate + 4-methylphenol + 5'-deoxyadenosine + L-methionine + NADP(+) [RHEA:26361]
  Cofactors: [4Fe-4S] cluster
Member: tRNA sulfurtransferase, gene thiI (STM0425), UniProt P55913, EC 2.8.1.4
  [ThiI sulfur-carrier protein]-S-sulfanyl-L-cysteine + a uridine in tRNA + 2 reduced [2Fe-2S]-[ferredoxin] + ATP + H(+) = [ThiI sulfur-carrier protein]-L-cysteine + a 4-thiouridine in tRNA + 2 oxidized [2Fe-2S]-[ferredoxin] + AMP + diphosphate [RHEA:24176]
  [ThiS sulfur-carrier protein]-C-terminal Gly-Gly-AMP + S-sulfanyl-L-cysteinyl-[cysteine desulfurase] + AH2 = [ThiS sulfur-carrier protein]-C-terminal-Gly-aminoethanethioate + L-cysteinyl-[cysteine desulfurase] + A + AMP + 2 H(+) [RHEA:43340]
  Location: Cytoplasm
  Evidence for the pathway: by sequence model

Sub-pathway: 4-amino-2-methyl-5-diphosphomethylpyrimidine from 5-amino-1-(5-phospho-D-ribosyl)imidazole
Step 2 of 3: Hydroxymethylpyrimidine/phosphomethylpyrimidine kinase, gene thiD (STM2146), UniProt P55882, EC 2.7.1.49, 2.7.4.7
  4-amino-5-hydroxymethyl-2-methylpyrimidine + ATP = 4-amino-2-methyl-5-(phosphooxymethyl)pyrimidine + ADP + H(+) [RHEA:23096]
  4-amino-2-methyl-5-(phosphooxymethyl)pyrimidine + ATP = 4-amino-2-methyl-5-(diphosphooxymethyl)pyrimidine + ADP [RHEA:19893]
  Function: Catalyzes the phosphorylation of hydroxymethylpyrimidine phosphate (HMP-P) to HMP-PP, and of HMP to HMP-P.
Step 3 of 3: Hydroxymethylpyrimidine/phosphomethylpyrimidine kinase, gene thiD (STM2146), UniProt P55882, EC 2.7.1.49, 2.7.4.7
  4-amino-5-hydroxymethyl-2-methylpyrimidine + ATP = 4-amino-2-methyl-5-(phosphooxymethyl)pyrimidine + ADP + H(+) [RHEA:23096]
  4-amino-2-methyl-5-(phosphooxymethyl)pyrimidine + ATP = 4-amino-2-methyl-5-(diphosphooxymethyl)pyrimidine + ADP [RHEA:19893]
  Function: Catalyzes the phosphorylation of hydroxymethylpyrimidine phosphate (HMP-P) to HMP-PP, and of HMP to HMP-P.

Sub-pathway: 4-methyl-5-(2-phosphoethyl)-thiazole from 5-(2-hydroxyethyl)-4-methylthiazole
Step 1 of 1: Hydroxyethylthiazole kinase, gene thiM (STM2147), UniProt P55883, EC 2.7.1.50
  5-(2-hydroxyethyl)-4-methylthiazole + ATP = 4-methyl-5-(2-phosphooxyethyl)-thiazole + ADP + H(+) [RHEA:24212]
  Cofactors: Mg(2+)
  Evidence for the pathway: by sequence model

Sub-pathway: thiamine phosphate from 4-amino-2-methyl-5-diphosphomethylpyrimidine and 4-methyl-5-(2-phosphoethyl)-thiazole
Step 1 of 1: Thiamine-phosphate synthase, gene thiE (STM4163), UniProt Q9L9I8, EC 2.5.1.3
  2-[(2R,5Z)-2-carboxy-4-methylthiazol-5(2H)-ylidene]ethyl phosphate + 4-amino-2-methyl-5-(diphosphooxymethyl)pyrimidine + 2 H(+) = thiamine phosphate + CO2 + diphosphate [RHEA:47844]
  2-(2-carboxy-4-methylthiazol-5-yl)ethyl phosphate + 4-amino-2-methyl-5-(diphosphooxymethyl)pyrimidine + 2 H(+) = thiamine phosphate + CO2 + diphosphate [RHEA:47848]
  4-methyl-5-(2-phosphooxyethyl)-thiazole + 4-amino-2-methyl-5-(diphosphooxymethyl)pyrimidine + H(+) = thiamine phosphate + diphosphate [RHEA:22328]
  Cofactors: Mg(2+)
  Function: Condenses 4-methyl-5-(beta-hydroxyethyl)thiazole monophosphate (THZ-P) and 2-methyl-4-amino-5-hydroxymethyl pyrimidine pyrophosphate (HMP-PP) to form thiamine monophosphate (TMP).
  Evidence for the pathway: by sequence model

Sub-pathway: thiamine phosphate from thiamine
Step 1 of 1: Thiamine kinase, gene thiK (STM1208), UniProt Q8ZQ07, EC 2.7.1.89
  thiamine + ATP => thiamine phosphate + ADP + H(+) [RHEA:12012]
  Function: Catalyzes the ATP-dependent phosphorylation of thiamine to thiamine phosphate. Is involved in thiamine salvage.
  Evidence for the pathway: by sequence model

Sub-pathway: thiamine diphosphate from thiamine phosphate
Step 1 of 1: Thiamine-monophosphate kinase, gene thiL (STM0419), UniProt P55881, EC 2.7.4.16
  thiamine phosphate + ATP = thiamine diphosphate + ADP [RHEA:15913] PMID:9188462
  Function: Catalyzes the ATP-dependent phosphorylation of thiamine-monophosphate (TMP) to form thiamine-pyrophosphate (TPP), the active form of vitamin B1.

Pathway: thiamine diphosphate biosynthesis (cofactor biosynthesis) in Salmonella typhimurium (strain LT2 / SGSC1412 / ATCC 700720).
